L-threonine degradation via oxydo-reductase pathway in Salmonella paratyphi A (strain AKU_12601)

Class: Amino-acid degradation

Sub-pathway: glycine from L-threonine
Step 1 of 2: L-threonine 3-dehydrogenase, gene tdh (SSPA3323), UniProt B5BHZ1, EC 1.1.1.103
  L-threonine + NAD(+) = (2S)-2-amino-3-oxobutanoate + NADH + H(+) [RHEA:13161]
  Cofactors: Zn(2+)
  Location: Cytoplasm
  Function: Catalyzes the NAD(+)-dependent oxidation of L-threonine to 2-amino-3-ketobutyrate.
  Evidence for the pathway: by sequence model
